TUBB
Organism: Homo sapiens

Complexes listed under this subunit:
TUBB x2, TUBA1B x2, CAMSAP1 [PDB; PDB:6qus, PDB:6qvj]
TUBB x6, TUBA1B x6 [PDB; PDB:8v2j, PDB:5n5n, PDB:6i2i, PDB:9bp6]
TBCD-ARL2-tubulin(beta) complex: TUBB, ARL2, TBCD [CORUM; PMID 28126905]
TBCD-ARL2-tubulin(beta)-TBCE complex: TUBB, ARL2, TBCE, TBCD [CORUM; PMID 28126905]
TBCD-tubulin(alpha)-tubulin(beta) complex: TUBB, TUBA1A, TBCD [CORUM; PMID 28126905]
Tubulins: TUBAL3, TUBB4A, TUBB, TUBA3C, TUBA3D, TUBA1B, TUBA4A, TUBB4B, TUBB3, TUBB2A, TUBB8, TUBA3E, TUBA1A, TUBA1C, TUBB6, TUBB2B, TUBB1, TUBA8, TUBE1 [Compleat; PMID 15321725]
HT_DM_Cluster27: PDE8A, IDH1, PDE8B, TUBB4A, TUBB, HARS1, HPGD, PAX7, PAX3, HARS2, CPT1A, PAX9, RAB14, TUBB4B, TUBB2A, HES5, HES3, CPT1C, CPT1B, HES6, TUBB2B, HES7, CLXN, CHKB, HES2 [Compleat; PMID 22036573]